COVID-19 pandemic: insights into molecular mechanisms leading to sex-based differences in patient outcomes
COVID-19 pandemic: insights into molecular mechanisms leading to sex-based differences in patient outcomes. Ashutosh Kumar, et al. Expert Rev Mol Med. 2021;23:e7. PMC8353216, F2

Virus-mediated modulation of RAS in COVID-19 patients and influence of sex hormones. ACE2 and its analogue ACE are key molecular regulators of RAS, which regulates blood pressure, fluid and electrolyte balance and systemic vascular resistance. ACE2 competes with its analogue ACE to keep a balance of the pathways regulating these functions. ACE2 metabolises Ang II to Ang 1–7 which further act through Mas1R present in lung epithelial cells favouring vasodilatation, anti-inflammation and antifibrosis. Conversely, an ACE prevents metabolising Ang II which further acts on its cognate receptor AT1R favouring vasoconstriction, fibrosis and increased inflammation. SARS-CoV-2 potentially downregulates ACE2 (but not ACE) in the infected epithelial cells thus favours an ACE/Ang II/AT1R-mediated pathway leading to vasoconstriction, lung fibrosis and increased inflammation resulting in increased disease severity. Sex hormones can effectively modulate RAS axis influencing severity of disease in COVID-19 patients. Higher serum levels of oestrogen in females plausibly downregulates ACE and AT1R, and upregulates ACE2 and Mas1R, thus favours ACE2/Ang 1–7/Mas1R-mediated regulation of RAS resulting in less severe disease. Conversely, higher serum levels of testosterone in male produces an opposite effect. Testosterone by regulating expression of TMPRSS2 gene through AR causes increased internalisation of ACE2: SARS-COV-2 complex. The increased consumption of ACE2 by SARS-CoV-2 causes its depletion on epithelial cells thus activating the ACE/Ang II/AT1R-mediated pathway favouring vasoconstriction, increased tissue inflammation and fibrosis resulting in severe COVID-19. ACE, angiotensin converting enzyme; Ang II, angiotensin II; AT1R, angiotensin type II receptor 1; Mas1R, Mas1 proto-oncogene, G protein-coupled receptor.

Text mining of the figure suggests these Homo sapiens genes: TMPRSS2, ACE, ACE2
Text mining of the figure suggests these Mus musculus genes: Tmprss2, Ace, Ace2, Ang3, Ang2, Ang4, Ang5, Ang6
